Organism: Arabidopsis thaliana
Source: PlantGSEA

Genes (63):
- ACR7 (ACT domain repeat 7)
- ADH1 (alcohol dehydrogenase 1)
- ASP2 (aspartate aminotransferase 2)
- AT1G03220 (Eukaryotic aspartyl protease family protein)
- AT1G03610 (plant/protein (DUF789))
- AT1G19530 (DNA polymerase epsilon catalytic subunit A)
- AT1G20270 (2-oxoglutarate (2OG) and Fe(II)-dependent oxygenase superfamily protein)
- AT1G26270 (Phosphatidylinositol 3- and 4-kinase family protein)
- AT1G33050 (uncharacterized protein)
- AT1G33055 (uncharacterized protein)
- AT1G53540 (HSP20-like chaperones superfamily protein)
- AT1G66880 (Protein kinase superfamily protein)
- AT1G74940 (cyclin-dependent kinase, putative (DUF581))
- AT1G76600 (poly polymerase)
- AT2G29500 (HSP20-like chaperones superfamily protein)
- AT2G36950 (Heavy metal transport/detoxification superfamily protein)
- AT2G41730 (calcium-binding site protein)
- AT3G03270 (Adenine nucleotide alpha hydrolases-like superfamily protein)
- AT3G11930 (Adenine nucleotide alpha hydrolases-like superfamily protein)
- AT3G13310 (Chaperone DnaJ-domain superfamily protein)
- AT3G23170 (uncharacterized protein)
- AT3G28480 (Oxoglutarate/iron-dependent oxygenase)
- AT4G10270 (Wound-responsive family protein)
- AT4G17260 (Lactate/malate dehydrogenase family protein)
- AT4G17670 (senescence-associated family protein (DUF581))
- AT4G31020 (alpha/beta-Hydrolases superfamily protein)
- AT4G33070 (Thiamine pyrophosphate dependent pyruvate decarboxylase family protein)
- AT4G33560 (Wound-responsive family protein)
- AT5G07580 (ethylene-responsive transcription factor)
- AT5G14730 (uncharacterized protein)
- AT5G15120 (2-aminoethanethiol dioxygenase, putative (DUF1637))
- AT5G42200 (RING/U-box superfamily protein)
- AT5G44730 (Haloacid dehalogenase-like hydrolase (HAD) superfamily protein)
- AT5G48570 (FKBP-type peptidyl-prolyl cis-trans isomerase family protein)
- AT5G51440 (HSP20-like chaperones superfamily protein)
- AT5G66985 (uncharacterized protein)
- BAG6 (BCL-2-associated athanogene 6)
- BS1 (activation-tagged BRI1(brassinosteroid-insensitive 1)-suppressor 1)
- CNI1 (carbon/nitrogen insensitive 1)
- CYP81D8 (cytochrome P450, family 81, subfamily D, polypeptide 8)
- DREB2A (DRE-binding protein 2A)
- ERF71 (Integrase-type DNA-binding superfamily protein)
- Fes1A (Fes1A)
- FTM1 (Plant stearoyl-acyl-carrier-protein desaturase family protein)
- GSTU25 (glutathione S-transferase TAU 25)
- HCHIB (basic chitinase)
- Hop3 (stress-inducible protein)
- HSP17.4 (heat shock protein 17.4)
- HSP17.6A (heat shock protein 17.6A)
- Hsp70b (heat shock protein 70B)
- HSP90.1 (heat shock-like protein)
- LBD41 (LOB domain-containing protein 41)
- MEE14 (maternal effect embryo arrest 14)
- OST1 (Protein kinase superfamily protein)
- PCR2 (PLANT CADMIUM RESISTANCE 2)
- PFK6 (phosphofructokinase 6)
- RBOHD (respiratory burst oxidase homologue D)
- RHL41 (C2H2-type zinc finger family protein)
- RVE1 (Homeodomain-like superfamily protein)
- SUS1 (sucrose synthase 1)
- SUS4 (sucrose synthase 4)
- UKL3 (uridine kinase-like 3)
- WRKY33 (WRKY DNA-binding protein 33)

Gene list: BRANCO-MRNA-ABUNDANCE_SEEDLINGS_UP
Significant increase-Genes with a significant increase in mRNA abundance in 7 d-old seedlings in response to 12 h stress, as measured by use of atH1 GeneChips and that also showed a significant increase in mRNA accumulation in one or more of the following systems (Table  3 PubmedID:16081496)
Collection: Literature
